Onecut1 (one cut domain, family member 1)
Mus musculus, TRRUST v2

Content: regulatory links found by sentence-based text mining and checked by hand

Activated targets (4):
- Foxf1 (forkhead box F1): PMID 16144835
- Onecut3 (one cut domain, family member 3): PMID 15381696
- Pdx1 (pancreatic and duodenal homeobox 1): PMID 12781686
- Neurog3 (neurogenin 3): PMID 19487809, 10825208

Repressed targets (1):
- Mafa (MAF bZIP transcription factor A): PMID 23775071

Targets, direction not stated (3):
- Foxa2 (forkhead box A2): PMID 9441664
- G6pc1 (glucose-6-phosphatase catalytic subunit 1): PMID 11279202
- Slc2a2 (solute carrier family 2 (facilitated glucose transporter), member 2): PMID 11915024
